Pathway figure: Antioxidant Potential and Capacity of Microorganism-Sourced C30 Carotenoids—A Review
Paper: Antioxidant Potential and Capacity of Microorganism-Sourced C30 Carotenoids—A Review. Inonge Noni Siziya, et al. Antioxidants (Basel). 2022 Oct;11(10):1963. PMC9598406, F4

Caption: Biosynthetic pathway of Apo-8′-carotenoids.
